# (Gal)3 (Glc)1 (GlcNAc)1 (LFuc)2
KEGG glycan G12170

[Properties]
  Mass: 1162.1
  Composition: (Gal)3 (Glc)1 (GlcNAc)1 (LFuc)2

[Cross-references]
  CCSD
  GlyTouCan: G38949DT
  JCGGDB: JCGG-STR015874
